KHDRBS3 (KH RNA binding domain containing, signal transduction associated 3)
Homo sapiens, CollecTRI2

Regulator class: candidate transcription cofactor
Content: signed links from curated resources and from text mining of abstracts (ExTRI2); counts in brackets are statements of an increase or a decrease

Activated targets (3):
- VEGFA (vascular endothelial growth factor A): ExTRI2; PMID 15901763, 31450747
- EZH2 (enhancer of zeste 2 polycomb repressive complex 2 subunit): ExTRI2 (2 up, 0 down); PMID 36998321
- YWHAZ (tyrosine 3-monooxygenase/tryptophan 5-monooxygenase activation protein zeta): ExTRI2 (2 up, 0 down); PMID 37848941

Repressed targets (2):
- NRXN3 (neurexin 3): ExTRI2; PMID 23637638
- SMPD2 (sphingomyelin phosphodiesterase 2): ExTRI2; PMID 16847337

Targets with no sign in the literature, given a positive sign by the database's default rules (10):
- BRCA1 (BRCA1 DNA repair associated): ExTRI2; PMID 31450747
- CD44 (CD44 molecule (IN blood group)): ExTRI2; PMID 33423358, 33046798, 29356399
- FBXO32 (F-box protein 32): ExTRI2; PMID 21725612
- MDM2 (MDM2 proto-oncogene): ExTRI2; PMID 31450747
- MYL2 (myosin light chain 2): ExTRI2; PMID 34273561
- RBMXP1 (RBMX pseudogene 1): ExTRI2; PMID 10332027
- RBMY2DP (RNA binding motif protein Y-linked family 2 member D, pseudogene): ExTRI2; PMID 10332027
- TNNI3 (troponin I3, cardiac type): ExTRI2; PMID 34273561
- TNNT2 (troponin T2, cardiac type): ExTRI2; PMID 34273561
- TTN (titin): ExTRI2; PMID 34273561
